Organism: Bordetella avium (strain 197N)

Sub-pathway: AMP from IMP
Step 1 of 2: Adenylosuccinate synthetase, gene purA (BAV2333), UniProt Q2KYA7, EC 6.3.4.4
  IMP + L-aspartate + GTP = N(6)-(1,2-dicarboxyethyl)-AMP + GDP + phosphate + 2 H(+) [RHEA:15753]
  Cofactors: Mg(2+)
  Location: Cytoplasm
  Evidence for the pathway: by sequence model

Pathway: AMP biosynthesis via de novo pathway (purine metabolism) in Bordetella avium (strain 197N).
